TASTE2 (Taste GPCRs)
Signalling relations curated in SPIKE. Organism: Homo sapiens.
Taste receptors  facilitates the sensation of taste

- Family with members: TAS2R16, TAS2R40, TAS2R1, TAS2R4, TAS2R7, TAS2R9, TAS2R8, SMO, TAS2R45, TAS2R5, TAS2R14, TAS2R10, TAS2R13